# deoR regulon

Organism: Escherichia coli str. K-12 substr. MG1655
Source: Abasy Atlas

Repressed targets (6):
- nupG (b2964), nucleoside:H+ symporter NupG: strong evidence
- tsx (b0411), nucleoside channel; receptor of phage T6 and colicin K: weak evidence
- deoA (b4382), DeoA: strong evidence
- deoB (b4383), phosphopentomutase: strong evidence
- deoC (b4381), deoxyribose-phosphate aldolase: strong evidence
- deoD (b4384), purine nucleoside phosphorylase: strong evidence

Regulator gene: b0840, DNA-binding transcriptional repressor DeoR
